MYD88 (MYD88 innate immune signal transduction adaptor) (part 2 of 2)
Homo sapiens, CollecTRI2

Regulator class: candidate transcription cofactor
Content: signed links from curated resources and from text mining of abstracts (ExTRI2); counts in brackets are statements of an increase or a decrease

Activated targets, continued:
- ACSL1: ExTRI2; PMID 23426369
- IL1R1: ExTRI2 (3 up, 0 down); PMID 27526865, 35262949, 22435759, 15905496
- CXCL16: ExTRI2 (3 up, 0 down); PMID 15890643, 20874518
- NFE2L2: ExTRI2 (4 up, 0 down); PMID 21094136, 24798340, 35889786
- DEFB4B: ExTRI2 (2 up, 0 down); PMID 18578886
- DEFB4A (defensin beta 4A): ExTRI2 (6 up, 0 down); PMID 25481183, 19732743, 17531223, 16219107, 17982039
- CLDN3: ExTRI2; PMID 22155109
- PIK3R1 (phosphoinositide-3-kinase regulatory subunit 1): ExTRI2 (3 up, 0 down); PMID 12874320, 20451669, 16644730
- ACOD1 (aconitate decarboxylase 1): ExTRI2 (5 up, 0 down); PMID 35769880, 32601305, 35586249
- FN1: ExTRI2 (3 up, 0 down); PMID 32020030, 21173310, 31933895
- GAS6: ExTRI2; PMID 28049839
- IKBKB: ExTRI2 (2 up, 0 down); PMID 17034761, 26353931
- ZFP36: ExTRI2; PMID 22539300
- MMP3 (matrix metallopeptidase 3): ExTRI2 (3 up, 0 down); PMID 20506365, 19948979
- SLC16A3: ExTRI2; PMID 25406319
- AQP4: ExTRI2 (2 up, 0 down); PMID 29178911
- MIR223: ExTRI2; PMID 30771739
- MIR27B: ExTRI2; PMID 29661829
- MIR301B: ExTRI2; PMID 27670114
- ARF6: ExTRI2 (2 up, 0 down); PMID 37928258, 24835390
- CD163: ExTRI2; PMID 35053345
- CLEC7A: ExTRI2 (3 up, 1 down); PMID 28614714, 36139454, 17997408
- IL32: ExTRI2 (3 up, 0 down); PMID 20430472, 23534905
- MRC1: ExTRI2; PMID 37029696
- CXCL9: ExTRI2 (4 up, 1 down); PMID 20381636, 33933610, 22673523, 31065023
- S100A8: ExTRI2 (2 up, 0 down); PMID 25449673, 25415419
- BMP2: ExTRI2; PMID 30519780
- XIAP: ExTRI2 (2 up, 0 down); PMID 25308861
- TLR6: ExTRI2; PMID 20452017
- PIGR: ExTRI2 (5 up, 0 down); PMID 21967771, 22491177, 20450283
- PEBP1: ExTRI2; PMID 22539814
- NFKBIZ: ExTRI2 (6 up, 1 down); PMID 26711529, 12565889, 36982699, 10429136, 20536725
- FADD: ExTRI2 (2 up, 0 down); PMID 34146213, 33045300
- SNCA: ExTRI2 (2 up, 0 down); PMID 34508096
- ACTA1: ExTRI2 (2 up, 0 down); PMID 36442621, 22326848
- TGFB1: ExTRI2 (6 up, 3 down); PMID 26655640, 37606850, 29247242, 26323841, 37406035, 29424488, 17485263, 19139077 and 1 more
- TNF (tumor necrosis factor): ExTRI2 (165 up, 19 down); PMID 35372108, 18550705, 23843519, 32421349, 22650377, 23194377, 21691078, 24548427 and 163 more
- CFB: ExTRI2 (6 up, 0 down); PMID 24154627, 26889043, 22326848, 22526919
- MAP2K4: ExTRI2; PMID 16888020
- PVR: ExTRI2; PMID 23349877
- TLR1: ExTRI2; PMID 31993047, 27150837
- ABCA1: ExTRI2; PMID 23261454
- CREM: ExTRI2; PMID 22586041
- IL23A: ExTRI2 (13 up, 0 down); PMID 19592489, 29928340, 21576324, 26412948, 17475882, 19995896, 21245149, 23645010 and 2 more
- IKBKE: ExTRI2; PMID 21949249
- SLFN12: ExTRI2; PMID 21249125
- HMOX1: ExTRI2 (6 up, 0 down); PMID 21444764, 18802114, 35581352, 20861358, 35889786, 25077631
- CXCR3: ExTRI2; PMID 25788530
- EBI3 (Epstein-Barr virus induced 3): ExTRI2 (3 up, 0 down); PMID 15728491, 35223841, 37310504
- DCN: ExTRI2 (4 up, 0 down); PMID 22414830
- GSTO1: ExTRI2; PMID 20435892
- CD200: ExTRI2 (2 up, 0 down); PMID 31092731
- MAPK14 (mitogen-activated protein kinase 14): ExTRI2 (4 up, 0 down); PMID 16888020, 36765977, 11744690
- RAE1: ExTRI2 (3 up, 0 down); PMID 28283665, 14764662
- CXCL8: ExTRI2 (57 up, 0 down); PMID 21193404, 22788664, 18252714, 19028451, 12244193, 23136947, 21944255, 17121361 and 36 more
- GRIN1: ExTRI2; PMID 30112701
- KLRK1: ExTRI2; PMID 21555390
- HSPD1 (heat shock protein family D (Hsp60) member 1): ExTRI2 (2 up, 0 down); PMID 23770722, 34998273
- PRKG1: ExTRI2; PMID 26551681
- CAV1: ExTRI2 (4 up, 0 down); PMID 34822994, 27289030, 26943325
- VEGFA: ExTRI2 (6 up, 1 down); PMID 27717824, 32144747, 28662055, 35053345, 17255320, 17974599
- EPO: ExTRI2; PMID 20952675
- CSF2: ExTRI2 (7 up, 0 down); PMID 22345669, 26783184, 27731325, 24752299, 33666647, 27018864, 30979817
- HAMP: ExTRI2 (10 up, 3 down); PMID 30234111, 27576776, 22544439, 29556203, 37625604, 29217822
- MPO: ExTRI2 (4 up, 1 down); PMID 30484894, 24595131, 36544673
- GOSR1: ExTRI2; PMID 21482740
- TRAF2: ExTRI2; PMID 20224597
- TBX21: ExTRI2 (4 up, 0 down); PMID 12766768, 29282308, 20696947, 36096673
- EPS8: ExTRI2; PMID 22493489
- CFLAR: ExTRI2; PMID 38007509
- SMAD2: ExTRI2; PMID 37606850
- LTB: ExTRI2; PMID 30250175
- MSX2 (msh homeobox 2): ExTRI2; PMID 30519780
- NOTCH1: ExTRI2; PMID 18085664
- GLS (glutaminase): ExTRI2 (3 up, 0 down); PMID 18844999
- NOX1: ExTRI2; PMID 20962508
- TSLP: ExTRI2 (3 up, 0 down); PMID 29250125, 22236997, 24486456
- HAS1: ExTRI2; PMID 28912382
- BGN: ExTRI2; PMID 24361484
- NRP2: ExTRI2; PMID 29671604
- RHOB: ExTRI2; PMID 16917499
- XCR1: ExTRI2; PMID 24967215
- IL17B: ExTRI2; PMID 30824326
- JAK2: ExTRI2; PMID 30979817
- IL17C: ExTRI2 (2 up, 0 down); PMID 24412611, 22994872
- ITGB5: ExTRI2; PMID 30445996
- FCER1G: ExTRI2; PMID 25134989
- GPR34: ExTRI2; PMID 19559490
- CASP1 (caspase 1): ExTRI2 (8 up, 1 down); PMID 33182063, 38022511, 23148704, 32209170, 24453977, 36461592, 15507117, 33359793 and 1 more
- CD34: ExTRI2; PMID 19747212
- ANGPTL4: ExTRI2 (2 up, 0 down); PMID 35224159
- IL15: ExTRI2 (7 up, 1 down); PMID 22327071, 16670327, 18583567, 33049560, 27798617
- P2RX7: ExTRI2; PMID 24453977

Repressed targets (94):
- AGTR1 (angiotensin II receptor type 1): ExTRI2; PMID 26195481
- AIM2 (absent in melanoma 2): ExTRI2 (2 up, 1 down); PMID 24650018, 31205871
- BAMBI (BMP and activin membrane bound inhibitor): ExTRI2 (0 up, 4 down); PMID 17952090, 35101388, 29424488
- BATF (basic leucine zipper ATF-like transcription factor): ExTRI2 (1 up, 1 down); PMID 36982699, 10429136, 30979817
- BAX (BCL2 associated X, apoptosis regulator): ExTRI2 (1 up, 2 down); PMID 37719363, 30772517, 25175786
- BCL2 (BCL2 apoptosis regulator): ExTRI2 (1 up, 2 down); PMID 30772517, 37719363, 25175786
- BCL2L1 (BCL2 like 1): ExTRI2; PMID 25978434
- BDNF (brain derived neurotrophic factor): ExTRI2 (2 up, 1 down); PMID 28615695, 33790733, 36779860
- BECN1 (beclin 1): ExTRI2; PMID 27717824
- BST2 (bone marrow stromal cell antigen 2): ExTRI2 (1 up, 3 down); PMID 24036213
- BTK (Bruton tyrosine kinase): ExTRI2 (3 up, 4 down); PMID 24622324, 23836557, 27143257, 36198540, 25853747, 33197938, 34132782, 8664626 and 4 more
- CASP3 (caspase 3): ExTRI2 (3 up, 2 down); PMID 37719363, 38022511, 30772517, 19917690
- CBR1 (carbonyl reductase 1): ExTRI2; PMID 23430757
- CD44 (CD44 molecule (IN blood group)): ExTRI2; PMID 36982699, 10429136
- CDKN1A (cyclin dependent kinase inhibitor 1A): ExTRI2; PMID 21954434
- CEBPA (CCAAT enhancer binding protein alpha): ExTRI2; PMID 27264973
- CHIA (chitinase acidic): ExTRI2 (2 up, 1 down); PMID 28201999, 22884360, 22074389
- CIITA (class II major histocompatibility complex transactivator): ExTRI2; PMID 16785500
- COL1A1 (collagen type I alpha 1 chain): ExTRI2; PMID 26655640
- CTNNB1 (catenin beta 1): ExTRI2; PMID 29960049
- CX3CL1 (C-X3-C motif chemokine ligand 1): ExTRI2 (1 up, 1 down); PMID 37968706, 24935974
- CXCL12 (C-X-C motif chemokine ligand 12): ExTRI2 (0 up, 2 down); PMID 23136947
- CYP4A11 (cytochrome P450 family 4 subfamily A member 11): ExTRI2; PMID 26875149
- DAB2 (DAB adaptor protein 2): ExTRI2; PMID 30873168
- DISC1 (DISC1 scaffold protein): ExTRI2 (0 up, 3 down); PMID 27979975
- DSG3 (desmoglein 3): ExTRI2 (0 up, 2 down); PMID 37719363
- EPB41L4A (erythrocyte membrane protein band 4.1 like 4A): ExTRI2; PMID 33505165
- FASLG (Fas ligand): ExTRI2; PMID 18820644
- FMO3 (flavin containing dimethylaniline monoxygenase 3): ExTRI2; PMID 32512500
- FOXP3 (forkhead box P3): ExTRI2 (2 up, 2 down); PMID 22943202, 34877502, 21219575, 27659428
- GAA (alpha glucosidase): ExTRI2 (1 up, 1 down); PMID 23514839
- GBP2 (guanylate binding protein 2): ExTRI2; PMID 28201999
- GFAP (glial fibrillary acidic protein): ExTRI2 (2 up, 1 down); PMID 36785487
- GHR (growth hormone receptor): ExTRI2 (0 up, 2 down); PMID 17601656
- GPT (glutamic--pyruvic transaminase): ExTRI2; PMID 20824098
- HCK (HCK proto-oncogene, Src family tyrosine kinase): ExTRI2 (9 up, 11 down); PMID 31935288, 32591642, 35255496, 27143257, 38211337, 23248261, 33197938, 28294689 and 1 more
- HRAS (HRas proto-oncogene, GTPase): ExTRI2; PMID 37515982
- HSP90B1 (heat shock protein 90 beta family member 1): ExTRI2; PMID 20510162
- HSPA1B (heat shock protein family A (Hsp70) member 1B): ExTRI2 (3 up, 4 down); PMID 17046822, 27524398, 26348276, 29512786
- HSPA4 (heat shock protein family A (Hsp70) member 4): ExTRI2 (0 up, 2 down); PMID 31699473, 37080847
- IDO1 (indoleamine 2,3-dioxygenase 1): ExTRI2 (3 up, 3 down); PMID 29522531, 21654189, 28201999, 27118139, 18952840, 35089465
- IFIT2 (interferon induced protein with tetratricopeptide repeats 2): ExTRI2 (0 up, 2 down); PMID 18927610
- IFNGR1 (interferon gamma receptor 1): ExTRI2; PMID 31793076
- IGHE (immunoglobulin heavy constant epsilon): ExTRI2 (1 up, 2 down); PMID 31569343
- IL1RN (interleukin 1 receptor antagonist): ExTRI2 (1 up, 1 down); PMID 26042735, 22427642
- IL4 (interleukin 4): ExTRI2 (3 up, 3 down); PMID 18448455, 12096028, 19638630, 20138982, 25114104, 24801628
- IRAK1 (interleukin 1 receptor associated kinase 1): ExTRI2 (4 up, 3 down); PMID 28680194, 36171749, 37172199, 29935287, 19540456, 12096038, 27135544, 28294689 and 2 more
- IRF1 (interferon regulatory factor 1): ExTRI2; PMID 26109639
- ITGAX (integrin subunit alpha X): ExTRI2; PMID 22445076
- KRAS (KRas proto-oncogene, GTPase): ExTRI2; PMID 37515982
- LEP (leptin): ExTRI2 (1 up, 1 down); PMID 19808018, 20824098
- LGALS3 (galectin 3): ExTRI2; PMID 36982699, 10429136
- LIPG (lipase G, endothelial type): ExTRI2; PMID 36544673
- LRP1 (LDL receptor related protein 1): ExTRI2; PMID 33934399
- MIR10A (microRNA 10a): ExTRI2; PMID 22068236
- MIRLET7I (microRNA let-7i): ExTRI2; PMID 17660297
- MLH1 (mutL homolog 1): ExTRI2; PMID 35789992
- MSH2 (mutS homolog 2): ExTRI2; PMID 35789992
- MSH6 (mutS homolog 6): ExTRI2; PMID 35789992
- MYC (MYC proto-oncogene, bHLH transcription factor): ExTRI2 (1 up, 3 down); PMID 19740707
- NFKBIA (NFKB inhibitor alpha): ExTRI2 (1 up, 1 down); PMID 21955082, 27135544
- NOS3 (nitric oxide synthase 3): ExTRI2 (0 up, 4 down); PMID 30484894, 23650378
- NOX4 (NADPH oxidase 4): ExTRI2; PMID 26195481
- NR1H3 (nuclear receptor subfamily 1 group H member 3): ExTRI2; PMID 25946408
- NRAS (NRAS proto-oncogene, GTPase): ExTRI2; PMID 37515982
- PDCD4 (programmed cell death 4): ExTRI2; PMID 19946272
- PELI1 (pellino E3 ubiquitin protein ligase 1): ExTRI2 (1 up, 1 down); PMID 27717824, 32768653
- PLCG1 (phospholipase C gamma 1): ExTRI2; PMID 23248261
- PPARGC1A (PPARG coactivator 1 alpha): ExTRI2; PMID 21966468
- PPARGC1B (PPARG coactivator 1 beta): ExTRI2; PMID 21966468
- PTBP1 (polypyrimidine tract binding protein 1): ExTRI2; PMID 20410269
- PTGS1 (prostaglandin-endoperoxide synthase 1): ExTRI2; PMID 22219191
- RUNX2 (RUNX family transcription factor 2): ExTRI2 (1 up, 1 down); PMID 37155311, 30519780
- S100B (S100 calcium binding protein B): ExTRI2 (2 up, 1 down); PMID 36785487
- SCGB1A1 (secretoglobin family 1A member 1): ExTRI2; PMID 36538286
- SELL (selectin L): ExTRI2 (2 up, 1 down); PMID 28551191, 20660707
- SLC9A1 (solute carrier family 9 member A1): ExTRI2 (0 up, 2 down); PMID 30377691, 23698118
- SLC9A3 (solute carrier family 9 member A3): ExTRI2 (0 up, 4 down); PMID 30377691, 21881005, 21940669
- SNAP23 (synaptosome associated protein 23): ExTRI2 (1 up, 1 down); PMID 33298171
- SOD2 (superoxide dismutase 2): ExTRI2 (1 up, 1 down); PMID 33558048, 27431331
- SPI1 (Spi-1 proto-oncogene): ExTRI2; PMID 27264973
- TBK1 (TANK binding kinase 1): ExTRI2 (1 up, 1 down); PMID 21949249, 32062450, 19483718
- TEK (TEK receptor tyrosine kinase): ExTRI2; PMID 34397115
- TH (tyrosine hydroxylase): ExTRI2 (1 up, 1 down); PMID 35079095, 21989292
- TICAM1 (TIR domain containing adaptor molecule 1): ExTRI2; PMID 19826413
- TIMP1 (TIMP metallopeptidase inhibitor 1): ExTRI2 (2 up, 1 down); PMID 23223421
- TJP2 (tight junction protein 2): ExTRI2; PMID 29781811
- TNFRSF11B (TNF receptor superfamily member 11b): ExTRI2; PMID 25125146
- TP53 (tumor protein p53): ExTRI2 (1 up, 1 down); PMID 21954434, 34504008, 37560228
- TSC22D3 (TSC22 domain family member 3): ExTRI2 (1 up, 1 down); PMID 22539300
- TSPO (translocator protein): ExTRI2 (2 up, 1 down); PMID 29649428
- UBD (ubiquitin like modifier D): ExTRI2; PMID 28201999
- UGT1A1 (UDP glucuronosyltransferase family 1 member A1): ExTRI2 (1 up, 4 down); PMID 35728726, 36495622
- XPA (XPA, DNA damage recognition and repair factor): ExTRI2; PMID 21765012

Targets with no sign in the literature, given a positive sign by the database's default rules (31):
- NTAN1 (N-terminal asparagine amidase): ExTRI2; PMID 28445535
- KLRC1 (killer cell lectin like receptor C1): ExTRI2; PMID 33928707
- MALAT1 (metastasis associated lung adenocarcinoma transcript 1): ExTRI2; PMID 31498515
- IRAK2 (interleukin 1 receptor associated kinase 2): ExTRI2; PMID 17878161
- CYP46A1 (cytochrome P450 family 46 subfamily A member 1): ExTRI2; PMID 33405196
- CAMK2G (calcium/calmodulin dependent protein kinase II gamma): ExTRI2; PMID 22326848
- DHX9 (DExH-box helicase 9): ExTRI2; PMID 20696886
- PDCD1 (programmed cell death 1): ExTRI2; PMID 33619117
- JUNB (JunB proto-oncogene, AP-1 transcription factor subunit): ExTRI2; PMID 31935288
- DUOX2 (dual oxidase 2): ExTRI2; PMID 25160818
- IGHV3-74 (immunoglobulin heavy variable 3-74): ExTRI2; PMID 35537114
- CCNB1 (cyclin B1): ExTRI2; PMID 25752290
- TNFRSF8 (TNF receptor superfamily member 8): ExTRI2; PMID 27733371
- SEC22B (SEC22 homolog B, vesicle trafficking protein): ExTRI2; PMID 35053345
- SPACA6 (sperm acrosome associated 6): ExTRI2; PMID 30555476
- MIR665 (microRNA 665): ExTRI2; PMID 32732957
- HMGCR (3-hydroxy-3-methylglutaryl-CoA reductase): ExTRI2; PMID 33405196
- CCNB2 (cyclin B2): ExTRI2; PMID 25752290
- TBC1D23 (TBC1 domain family member 23): ExTRI2; PMID 22312129
- SNAI1 (snail family transcriptional repressor 1): ExTRI2; PMID 23430757
- BPIFA2 (BPI fold containing family A member 2): ExTRI2; PMID 33933610
- PXN (paxillin): ExTRI2; PMID 12616494
- MARCO (macrophage receptor with collagenous structure): ExTRI2; PMID 23166161
- RNF138 (ring finger protein 138): ExTRI2; PMID 28875676
- DHX36 (DEAH-box helicase 36): ExTRI2; PMID 20696886
- RHOA (ras homolog family member A): ExTRI2; PMID 19265130
- SMAD4 (SMAD family member 4): ExTRI2; PMID 30234111
- QRFP (pyroglutamylated RFamide peptide): ExTRI2; PMID 24284825
- NOD1 (nucleotide binding oligomerization domain containing 1): ExTRI2; PMID 25125146
- TRAF3 (TNF receptor associated factor 3): ExTRI2; PMID 37392846
- DCX (doublecortin): ExTRI2; PMID 30447281
